Pathway figure: Overview of energy metabolism
Paper: Mitochondria-Mediated Energy Adaption in Cancer: The H+-ATP Synthase-Geared Switch of Metabolism in Human Tumors. María Sánchez-Aragó, et al. Antioxid Redox Signal. 2013 Jul 20;19(3):285-298. PMC3691914, F1

Caption: Overview of energy metabolism. The scheme shows the relevant pathways involved in the metabolism of glucose and glutamine (blue lines). Glucose is catabolized by the pentose phosphate pathway (PPP) to obtain reducing power (NADPH) and ribose for nucleic acid biosynthesis and oxidize by glycolysis to generate pyruvate and other metabolic intermediates. In the cytoplasm, the generated pyruvate can be reduced to lactate and further exported from the cell or completely oxidized in the mitochondria by the tricarboxylic acid cycle (TCA cycle). The transfer of electrons obtained in oxidations (NADH/FADH2) to molecular oxygen by respiratory complexes (green) of the inner mitochondrial membrane is depicted by light blue lines. The formation of the proton gradient generated by respiration and its utilization for the synthesis of ATP by the H+-ATP synthase in oxidative phosphorylation is highlighted by a red circuit. The entrance of ADP in exchange with ATP by the adenine nucleotide translocase (ANT) and inorganic phosphate is also shown (yellow lines). Metabolic activity utilizes carbon skeletons, NADPH, and ATP. To see this illustration in color, the reader is referred to the web version of this article at www.liebertpub.com/ars
